MNXR172425: reaction in the MetaNetX namespace

Reaction: S6K1p = S6K1 + phosphate
Not balanced or not checked.
Compounds:
- S6K1p (MNXM1099900; sabiorkM:30443)
- S6K1 (MNXM1099901; sabiorkM:30444)
- phosphate (MNXM9; chebi:43474), HO4P, charge -2, SMILES [H]OP(=O)([O-])[O-]
EC numbers: 2.7.11.1 (non-specific serine/threonine protein kinase); 3.1.3.16 (protein-serine/threonine phosphatase)

The same reaction in each source database:
- SABIO-RK 14579: Phosphate + S6K1 = S6K1p
